Process of reverse transcription in HIV-1
HIV-1 sequences in the epidemic suggest an alternative pathway for the generation of the Long Terminal Repeats. Pierre Cappy, et al. Sci Rep. 2017;7:13715. PMC5651808, F1

Process of reverse transcription in HIV-1. Panel A, schematic representation of the gRNA with the main genes and the elements constituting the LTR (R, U5 and U3). RNA is drawn in black, DNA in blue. The PBS sequence is indicated by a thicker box, black for RNA and blue for DNA. The central and the 3′PPT RNA sequences are indicated by thicker red boxes. The tRNALys3 used to prime reverse transcription is drawn annealed to the PBS (the extent of the annealed regions throughout the picture is not in scale). Panel B, Minus DNA synthesis is primed by the tRNA and reaches the 5′ end of the gRNA before first strand transfer occurs (dotted arrow) due to the presence of the repeated sequence R. Panel C, this leads to the circularisation of the gRNA and allows the resumption of DNA synthesis. The boxed region is the one that will be drawn in panels D-G. Panel D, synthesis of the (−) DNA strand proceeds generating the first LTR sequence and continues through the internal regions of the genome. 3′PPT and cPPT are resistant to the RNase H cleavage by the RT and prime synthesis of the (+) DNA strand. Panel E, (+) strand DNA synthesis started from the 3′PPT reaches the tRNALys,3, copies the 18 nt at its 3′ end and removes the remainder of the tRNA. This generates + sssDNA and displaces the PBS portion of the gRNA. Panel F, (−) DNA synthesis copies the PBS sequence of the gRNA and degrades it. Panel G, the complementary PBS sequences anneal (second strand transfer) allowing the DNA synthesis to resume. Panel H, (−) DNA strand synthesis displaces the (−) DNA LTR strand ahead (that serves as template for (+) DNA strand) generating one double stranded 5′ LTR. (+) DNA synthesis from the cPPT displaces the (+) DNA strand generated from the 3′PPT and generates the double stranded 3′ LTR. (+) DNA synthesis initiated from the 3′PPT reaches the (+) DNA strand primed by the cPPT and only partially displaces it before stopping definitively at the central termination site, generating the central flap. Panel I, structure of the complete pre-proviral DNA; the LTR sequences are boxed.

Automatic matches of the figure's words to Homo sapiens gene names (unchecked): ERVW-4, ERVW-1, ERVK-20, ERVK-18, ERVK-32, TSPO, CHRM3, RUSF1, LINC01322, ALOX5AP
